A biochemical reaction

[Equation]
2 5,6-Dihydroxyindole-2-carboxylate + Oxygen <=> 2 5,6-Indolequinone-2-carboxylic acid + 2 H2O

[Compounds]
H2O (C00001, H2O)
Oxygen (C00007, O2)
5,6-Dihydroxyindole-2-carboxylate (C04185, C9H7NO4)
5,6-Indolequinone-2-carboxylic acid (C17938, C9H5NO4)

[Substrate-product pairs]
5,6-Dihydroxyindole-2-carboxylate / 5,6-Indolequinone-2-carboxylic acid (RC00180)

[Pathways]
Tyrosine metabolism (map00350)
Metabolic pathways (map01100)

Name of this reaction: 5,6-dihydroxyindole-2-carboxylate:oxygen oxidoreductase
KEGG reaction R08965

[Enzymes]
(EC 1.14.18.-)

[Orthologs]
tyrosinase-related protein 1 (TYRP1, K00506): human TYRP1

[Comment]
5,6-dihydroxyindole-2-carboxylate oxidase

[Cross-references]
RHEA: 68391
